A KEGG ortholog group

[Reactions catalysed]
  Acetyl-CoA + Formate <=> CoA + Pyruvate (R00212)
  2-Oxobutanoate + CoA <=> Propanoyl-CoA + Formate (R06987)

[Pathways]
  Pyruvate metabolism (map00620)
  Propanoate metabolism (map00640)
  Butanoate metabolism (map00650)
  Metabolic pathways (map01100)
  Microbial metabolism in diverse environments (map01120)

[Functional classification]
  Enzymes > 2. Transferases > 2.3  Acyltransferases > 2.3.1  Transferring groups other than aminoacyl groups > 2.3.1.54  this ortholog

The ortholog described above: formate C-acetyltransferase
KEGG ortholog K00656
Symbol: pflD
EC: 2.3.1.54

[Genes in model organisms]
  Escherichia coli K-12 MG1655: pflB, tdcE

[Cross-references]
  COG: COG1882
  GO: 0008861

[References]
  Rodel W et al. Primary structures of Escherichia coli pyruvate formate-lyase and pyruvate-formate-lyase-activating enzyme deduced from the DNA nucleotide sequences. Eur J Biochem 177:153-8 (1988) PMID:3053170
  Hesslinger C et al. Novel keto acid formate-lyase and propionate kinase enzymes are components of an anaerobic pathway in Escherichia coli that degrades L-threonine to propionate. Mol Microbiol 27:477-92 (1998) PMID:9484901
